arginine/ornithine antiporter (arcD, PA5170)

Organism: Pseudomonas aeruginosa PAO1
Location: Cytoplasmic Membrane
General function: arginine deiminase pathway, amino acid transmembrane transport, arginine catabolic process, amino acid transport
Specific function: arginine:ornithine antiporter activity, amino acid transmembrane transporter activity

Reactions:
L-ornithine[cytosol] + L-arginine[periplasm] => L-ornithine[periplasm] + L-arginine[cytosol]

Gene Ontology:
Component: membrane; integral component of plasma membrane; integral component of membrane
Function: arginine:ornithine antiporter activity; amino acid transmembrane transporter activity
Process: arginine deiminase pathway; amino acid transmembrane transport; arginine catabolic process; amino acid transport